Reaction: (3Z)-decenoyl-CoA (MNXM1092816) = (2E)-decenoyl-CoA (MNXM1104631)
Not balanced or not checked.
Compounds:
- (3Z)-decenoyl-CoA (MNXM1092816; biggM:dd3ecoa)
- (2E)-decenoyl-CoA (MNXM1104631; chebi:61406), C31H48N7O17P3S, charge -4, SMILES CCCCCCC/C=C/C(=O)SCCNC(=O)CCNC(=O)[C@H](O)C(C)(C)COP(=O)([O-])OP(=O)([O-])OC[C@H]1O[C@@H](N2C=NC3=C2N=CN=C3N)[C@H](O)[C@@H]1OP(=O)([O-])[O-]

The same reaction in each source database:
- BiGG: Trans-Dec-2-enoyl-CoA = (3Z)-decenoyl-CoA

Names: Delta-3(Z)-Delta-2(E)-enoyl-CoA isomerase (10:1(3Z))

Source identifiers: BiGG ECOAI101_3Z_m
MetaNetX MNXR156115
